Pathway figure: S-Nitrosylation in Tumor Microenvironment
Paper: S-Nitrosylation in Tumor Microenvironment. Vandana Sharma, et al. Int J Mol Sci. 2021 May;22(9):4600. PMC8124305, F3
Automatic matches of the figure's words to Homo sapiens gene names (unchecked): TNF, SRC, STAT3, FAS, IL1A, IFNG, CD48, HGF, MMP2, MMP9, CCND1
Automatic matches of the figure's words to Mus musculus gene names (unchecked): Tnf, Src, sno, Stat3, Fas, Fasl, Il1a, Ifng, Cd48, Hgf, Mmp2, Mmp9, Myc, Ccnd1

Caption: S-nitrosylation in NF-κB and STAT3 signaling pathways. (A) IKKβ and NF-κB subunits (p65 and p50) are S-nitrosylated in the NF-κB signaling pathway. S-nitrosylation of IKKβ at Cys179 prevents the phosphorylation of IκB and subsequent proteasomal degradation. This results in the inactive NF-κB-IκB complex sequestered in the cytosol. Furthermore, S-nitrosylation of NF-κB subunits p65 (Cys38) and p50 (Cys62) inhibits their DNA binding, in turn, preventing the transcription of NF-κB target genes including a number of pro-inflammatory cytokines. (Red arrows show the impact of S-nitrosylation.) (B) In tumor cells, when STAT3 is phosphorylated, it leads to the expression of genes related to proliferation and angiogenesis that promote tumor progression. However, S-nitrosylation of STAT3 at Cys259 leads to its inactivation by preventing phosphorylation. This could lead to improved immunogenicity in the TME. (1 and 2 represent the site of S-nitrosylation in the pathway).
